Transcription factor: MXI1 (MAX interactor 1, dimerization protein)
Organism: Homo sapiens
Source: CollecTRI
Content: signed transcription factor to target gene interactions collected from curated and text-mined resources

Activated targets (1):
- CXCL8 (C-X-C motif chemokine ligand 8): CytReg, ExTRI; PMID 21925595

Repressed targets (2):
- MYC (MYC proto-oncogene, bHLH transcription factor): ExTRI, GEREDB, NTNU curated, TRRUST; PMID 14716294, 8637719, 8838813, 9872993
- CCNB1 (cyclin B1): ExTRI, GOA, SIGNOR; PMID 11875718

Targets with no sign in the literature, counted as activated by default (6):
- GLMN (glomulin): ExTRI; PMID 12604780
- IFT20 (intraflagellar transport 20): ExTRI; PMID 23316056
- MAX (MYC associated transcriptional regulator X): ExTRI; PMID 8637719
- MXI1 (MAX interactor 1, dimerization protein): ExTRI; PMID 24403858
- MYCN (MYCN proto-oncogene, bHLH transcription factor): TRRUST; PMID 15382088
- ODC1 (ornithine decarboxylase 1): ExTRI; PMID 8637719
